Organism: Homo sapiens
Source: CORUM
Cell line: HeLa cells
Purification: anti tag coimmunoprecipitation; molecular sieving
Reference: PMID 26824658

Subunits (2):
- LRRC8A (leucine rich repeat containing 8 VRAC subunit A): Volume-regulated anion channel subunit LRRC8A
- LRRC8E (leucine rich repeat containing 8 VRAC subunit E): Volume-regulated anion channel subunit LRRC8E

Complex: LRRC8A-LRRC8E complex
For full channel activity LRRC8A plus at least one other family member (LRRC8B, LRRC8C, LRRC8D or LRRC8E) is necessary. LRRC8C-E subunits associated with SWELL1 (LRRC8A) contribute to ion selectivity.
Functions: volume-sensitive anion channel activity; cell volume homeostasis
